Organism: Mus musculus
Source: MetaMarkers
Tissue: bone marrow

Top markers by recurrence across datasets (200):
Ermap, Ca1, Klf1, Rhd, Mt2, Aqp1, Ces2g, Blvrb, Abcb4, Atp1b2, Ctse, Tspo2, Ca2, Cpox, Septin8, Gata1, C1qtnf12, Sphk1, Cldn13, Slc38a5, Hemgn, Gypa, Hba-a2, Hdgf, Minpp1,
Gclm, Hmbs, Prdx2, Atp5if1, Tmem14c, Glrx5, Fth1, Mt1, Metap2, Mns1, Hsp90aa1, Tnfaip2, Hspe1, Alad, Mthfd1, Hmgb3, Hspd1, Odc1, Vamp5, Lmna, Necap2, Npm1, Rplp0, Rexo2, Phb2,
Gstm5, Phf10, Mrpl52, Zfpm1, Tspan33, Ccne1, Rhag, Epor, Ppm1g, Prdx3, Tfrc, Rps2, Ifrd2, Stard10, Tuba1b, Serbp1, Isg20, Pla2g12a, Fech, Cited4, Cenpa, Cox6b2, Atp5mc1, Ran, Hars1,
Nucleolin, Cd24a, Aplp2, Rrm1, Eif5a, Tubb5, Acsl5, St3gal5, Gfi1b, Leprot, C1qbp, E2f4, Samd14, Phf5a, Tal1, Bola3, Nolc1, Chchd2, Epdr1, Asns, Hnrnpab, Ank1, Ybx1, Txnl1, Pdap1,
Hk1, Rps27l, Kcnn4, Cox17, Ssbp3, Nme1, Bsg, Add2, Creg1, Bag1, Urod, Ddx39a, Hebp1, Cox6a1, Rpia, Fam241a, Ddx21, Ugcg, Cenpv, Nudt9, Tomm20, Txn2, Bcl11a, Hspa9, Acss1,
Rpl14, Snu13, Ldb1, Memo1, Slc25a21, Slc14a1, Cyc1, Oat, Anp32b, Ammecr1, Sod1, Eif1, Rplp1, Rrm2, Atp5f1b, Mospd3, Epn1, Cct3, Tcp1, Bcas2, Pa2g4, Srsf2, Cyth3, Ttll12, Sdhd,
Nfia, Hsph1, Abhd16a, Mfsd2b, Cct4, Cd82, Cks2, Ndufb9, Rpl8, Mcm2, Mbd2, Pdlim1, Acp1, Eef1g, Hmgn1, Tk1, Idh3a, Psme3, Cct7, Bex4, Mat2a, Pklr, Btf3, Mdh2, Fen1,
Sfxn1, Glo1, Sdsl, Steap3, Orc2, Crip2, Lyar, Ap1b1, Dap3, Fkbp4, Prdx6, Hspa8, Eef1e1, Rpl41, Lgals9, Paqr9, Cct2, Ccna2, Smc2, Slc16a1, Nsun2, Ppp2r1b, Stx2, Uqcr11, Slc43a1

Cell type: proerythroblast
